crfb1 (ZFIN:ZDB-GENE-030131-8673)
GO-CAM causal activity model. Organism: Danio rerio.

Annotated activities:
- crfb1 has interferon receptor activity [genetic interaction: PMID 19717522]
- crfb1 acts causally upstream of or within defense response to virus [genetic interaction: PMID 19717522]
- crfb1 acts causally upstream of or within immune response-activating signaling pathway [curator inference: PMID 17371995]
Other statements:
- crfb1 (located in membrane) [sequence similarity: PMID 17371995]